Organism: Saccharomyces cerevisiae S288C
Source: YMDB

## Proteins
Biotin synthase, mitochondrial (BIO2, YGR286C, P32451); Dethiobiotin synthetase (BIO4, YNR057C, P53630); Biotin--protein ligase (BPL1, YDL141W, P48445); Adenosylmethionine-8-amino-7-oxononanoate aminotransferase (BIO3, YNR058W, P50277)

## Metabolites
Dethiobiotin; 7,8-diaminononanoic acid; Biotin; L-Lysine; pimeloyl-CoA; Biotinyl-5'-AMP; 8-Amino-7-oxononanoic acid; 7,8-diaminononanoate; 8-amino-7-oxononanoate

## Reactions of these enzymes among the pathway's metabolites
1. 7,8-diaminononanoic acid + Adenosine triphosphate + Carbon dioxide <=> Dethiobiotin + phosphate + hydron + ADP; enzyme: Dethiobiotin synthetase (BIO4)
2. Adenosine triphosphate + Biotin + hydron => Pyrophosphate + Biotinyl-5'-AMP; enzyme: Biotin--protein ligase (BPL1)

Pathway: Biotin metabolism